MNXR203465: reaction in the MetaNetX namespace

Reaction: UDP (MNXM1102128) + siamenoside I (MNXM1410076) + H(+) (MNXM1) = UDP-alpha-D-glucose (MNXM1364019) + mogroside IIIX (MNXM1410708)
Mass and charge balanced.
Compounds:
- UDP (MNXM1102128; chebi:58223), C9H11N2O12P2, charge -3, SMILES O=C1C=CN([C@@H]2O[C@H](COP(=O)([O-])OP(=O)([O-])[O-])[C@@H](O)[C@H]2O)C(=O)N1
- siamenoside I (MNXM1410076; chebi:228908), C54H92O24, charge 0, SMILES C[C@H](CC[C@@H](O[C@@H]1O[C@H](CO[C@@H]2O[C@H](CO)[C@@H](O)[C@H](O)[C@H]2O)[C@@H](O)[C@H](O)[C@H]1O[C@@H]1O[C@H](CO)[C@@H](O)[C@H](O)[C@H]1O)C(C)(C)O)[C@H]1CC[C@@]2(C)[C@@H]3CC=C4[C@@H](CC[C@H](O[C@@H]5O[C@H](CO)[C@@H](O)[C@H](O)[C@H]5O)C4(C)C)[C@]3(C)[C@H](O)C[C@]12C
- H(+) (MNXM1; mnx:PROTON), H, charge 1, SMILES [H+]
- UDP-alpha-D-glucose (MNXM1364019; chebi:58885), C15H22N2O17P2, charge -2, SMILES O=C1C=CN([C@@H]2O[C@H](COP(=O)([O-])OP(=O)([O-])O[C@H]3O[C@H](CO)[C@@H](O)[C@H](O)[C@H]3O)[C@@H](O)[C@H]2O)C(=O)N1
- mogroside IIIX (MNXM1410708; chebi:229952), C48H82O19, charge 0, SMILES C[C@H](CC[C@@H](O[C@@H]1O[C@H](CO[C@@H]2O[C@H](CO)[C@@H](O)[C@H](O)[C@H]2O)[C@@H](O)[C@H](O)[C@H]1O)C(C)(C)O)[C@H]1CC[C@@]2(C)[C@@H]3CC=C4[C@@H](CC[C@H](O[C@@H]5O[C@H](CO)[C@@H](O)[C@H](O)[C@H]5O)C4(C)C)[C@]3(C)[C@H](O)C[C@]12C

The same reaction in each source database:
- Rhea 81931: mogroside IIIX + UDP-alpha-D-glucose = siamenoside I + UDP + H(+)
